nitrate reduction III (dissimilatory) (PWY0-1321)

Organism: Pseudomonas aeruginosa PAO1
Source: PAMDB

Proteins
Formate dehydrogenase, nitrate-inducible, iron-sulfur subunit (fdnH, PA4811); Formate dehydrogenase, nitrate-inducible, cytochrome b556(fdn) subunit (fdnI, PA4810); Respiratory nitrate reductase 1 alpha chain (narG, PA3875); Respiratory nitrate reductase 1 beta chain (narH, PA3874); Nitrate reductase molybdenum cofactor assembly chaperone NarJ (narJ, PA3873); Respiratory nitrate reductase 1 gamma chain (narI, PA3872); Periplasmic nitrate reductase (napA, PA1174)

Metabolites
nitrate; nitrite; H2O; H+; CO2; formate